Reaction: NADH + H+ + Nitrofurantoin <-> NAD+ + Reduced nitrofurantoin (SABIO-RK)

Escherichia coli: With NAD or NADP as acceptor (EC 1.7.1), nfsB (P38489). Source: Structural and mechanistic studies of Escherichia coli nitroreductase with the antibiotic nitrofurazone. Reversed binding orientations in different redox states of the enzyme (PMID 15684426).
  - H+ + NADH + Nitrofurantoin => NAD+ + Reduced nitrofurantoin; cofactor Riboflavin-5-phosphate; rate law Michaelis-Menten; recombinant; 25 °C; kcat 11.5 ± 0.4 s^-1, Km(NADH) 8e-06 ± 2e-06 M, concentration(NADH) 0 to 6e-05 M, concentration(Nitrofurantoin) 0.00075 M
  - Nitrofurantoin + NADH + H+ => Reduced nitrofurantoin + NAD+; cofactor Riboflavin-5-phosphate; rate law Michaelis-Menten; recombinant; 25 °C; concentration(Nitrofurantoin) 0 to 0.00075 M, concentration(NADH) 6e-05 M, Km(Nitrofurantoin) 0.00019 ± 1.2e-05 M, kcat 11.2 ± 0.3 s^-1